3-[(2Z,4Z)-5-carbamoyl-3-(dimethylamino)-4-hydroxypenta-2,4-dien-1-yl]-1,8-dihydroxy-4-methylnaphthalene-2-carboxylate (cpd34016) in ModelSEED biochemistry

formula C20H21N2O6, charge -1, mass 385.396; SMILES Cc1c(C/C=C(C(/O)=C/C(N)=O)\N(C)C)c(C(=O)[O-])c(O)c2c(O)cccc12; InChIKey WKEULRUVMWRJLV-GBUMRVLUSA-M

MetaCyc CPD-19263

Formed in:
- NADPH + O2 + 2 H+ + Tetracycline => 2 H2O + NADP + 2 CO + 3-[(2Z,4Z)-5-carbamoyl-3-(dimethylamino)-4-hydroxypenta-2,4-dien-1-yl]-1,8-dihydroxy-4-methylnaphthalene-2-carboxylate (rxn45297)
Consumed in:
- 2 H+ + 3-[(2Z,4Z)-5-carbamoyl-3-(dimethylamino)-4-hydroxypenta-2,4-dien-1-yl]-1,8-dihydroxy-4-methylnaphthalene-2-carboxylate <=> (2Z)-4-{9,10-dihydroxy-5-methyl-1-oxo-3H,4H-naphtho[2,3-c]pyran-3-yl}-4-(dimethylamino)-3-hydroxybut-2-enamide (rxn43413)